Saccharomyces cerevisiae S288C: enzymatic reactions outside pathways, EC 2.5

Source: YeastCyc

Reactions:
- O-acetyl-L-serine + hydrogen selenide => L-selenocysteine + acetate + H+ (EC 2.5.1.47; RXN-12726)
   enzyme: bifunctional cysteine synthase/O-acetylhomoserine aminocarboxypropyltransferase, encoded by MET17 (YLR303W)
   enzyme: cysteine synthase, encoded by YGR012W
- 2-[(2R,5Z)-2-carboxy-4-methylthiazol-5(2H)-ylidene]ethyl phosphate + 4-amino-2-methyl-5-(diphosphomethyl)pyrimidine + 2 H+ <=> thiamine phosphate + CO2 + diphosphate (EC 2.5.1.3; RXN-12611)
   enzyme: bifunctional hydroxyethylthiazole kinase/thiamine-phosphate diphosphorylase, encoded by THI6 (YPL214C)
- 2-(2-carboxy-4-methylthiazol-5-yl)ethyl phosphate + 4-amino-2-methyl-5-(diphosphomethyl)pyrimidine + 2 H+ <=> thiamine phosphate + CO2 + diphosphate (EC 2.5.1.3; RXN-12610)
   enzyme: bifunctional hydroxyethylthiazole kinase/thiamine-phosphate diphosphorylase, encoded by THI6 (YPL214C)
- spermidine + an [eIF5A-precursor]-lysine => an [eIF5A-precursor]-deoxyhypusine + propane-1,3-diamine + H+ (EC 2.5.1.46; 2.5.1.46-RXN)
   enzyme: deoxyhypusine synthase, encoded by DYS1 (YHR068W)
- O-acetyl-L-serine + thiosulfate <=> H+ + S-sulfo-L-cysteine + acetate (EC 2.5.1.144; SULFOCYS-RXN)
   enzyme: cysteine synthase, encoded by YGR012W
- O-acetyl-L-homoserine + methanethiol => H+ + acetate + L-methionine (EC 2.5.1.49; O-ACETYLHOMOSERINE-THIOL-LYASE-RXN)
   enzyme: bifunctional cysteine synthase/O-acetylhomoserine aminocarboxypropyltransferase, encoded by MET17 (YLR303W)
- 1-chloro-2,4-dinitrobenzene + glutathione => H+ + 2,4-dinitrophenyl-S-glutathione + chloride (EC 2.5.1.18; GST-RXN)
   enzyme: glutathione transferase, encoded by GTT2 (YLL060C); Km 1-chloro-2,4-dinitrobenzene 200 µM, glutathione 5000 µM; evidence: experimental, PMID 9792709
   enzyme: glutathione transferase, encoded by GTT1 (YIR038C); Km 1-chloro-2,4-dinitrobenzene 3300 µM, glutathione 600 µM; evidence: experimental, PMID 9792709
- dimethylallyl diphosphate + an adenosine37 in tRNA => N6-(3-methylbut-2-en-1-yl)-adenosine37 in tRNA + diphosphate (EC 2.5.1.75; RXN0-6274)
   enzyme: transfer RNA isopentenyl transferase, encoded by MOD5 (YOR274W)
- O-succinyl-L-homoserine + hydrogen sulfide <=> H+ + L-homocysteine + succinate (EC 2.5.1.48; RXN-9384)
   enzyme: cystathionine gamma-synthase, encoded by STR2 (YJR130C)
- L-cysteine + O-phospho-L-homoserine => L-cystathionine + phosphate (EC 2.5.1.48; CYSPH-RXN)
   enzyme: cystathionine gamma-synthase, encoded by STR2 (YJR130C)
- geranylgeranyl diphosphate + a protein that ends with a CaaL sequence => a geranylgeranylated protein that ends with a CaaL sequence + diphosphate (EC 2.5.1.59; RXN-3701)
   enzyme: protein geranylgeranyltransferase type I, gene not recorded (protein CPX-1635)
- O-acetyl-L-serine + hydrogen sulfide <=> H+ + L-cysteine + acetate (EC 2.5.1.47; ACSERLY-RXN)
   enzyme: bifunctional cysteine synthase/O-acetylhomoserine aminocarboxypropyltransferase, encoded by MET17 (YLR303W)
   enzyme: cysteine synthase, encoded by YGR012W
- all-trans-octaprenyl diphosphate + 4-hydroxybenzoate => 4-hydroxy-3-octaprenylbenzoate + diphosphate (EC 2.5.1.39; 4OHBENZOATE-OCTAPRENYLTRANSFER-RXN)
   enzyme: 4-hydroxybenzoate octaprenyltransferase, encoded by COQ2 (YNR041C)
- 2 geranylgeranyl diphosphate + a protein that ends with an CCXX sequence => a geranylgeranylated protein that ends with a CCXX sequence + 2 diphosphate (EC 2.5.1.60; RXN-19997)
   enzyme: Rab geranylgeranyltransferase, gene not recorded (protein CPX-1636)
- 2 geranylgeranyl diphosphate + a protein that ends with an XCXC sequence => a geranylgeranylated protein that ends with a XCXC sequence + 2 diphosphate (EC 2.5.1.60; RXN-19996)
   enzyme: Rab geranylgeranyltransferase, gene not recorded (protein CPX-1636)
- 2 geranylgeranyl diphosphate + a protein that ends with an XXCC sequence => a geranylgeranylated protein that ends with a XXCC sequence + 2 diphosphate (EC 2.5.1.60; RXN-19995)
   enzyme: Rab geranylgeranyltransferase, gene not recorded (protein CPX-1636)
- O-succinyl-L-homoserine + methanethiol <=> L-methionine + succinate + H+ (EC 2.5.1.48; RXN-18602)
   enzyme: cystathionine gamma-synthase, encoded by STR2 (YJR130C)
- 2 (2E,6E)-farnesyl diphosphate + NAD(P)H + H+ <=> squalene + 2 diphosphate + NAD(P)+ (EC 2.5.1.21; RXN-13162)
   enzyme: squalene synthase, encoded by ERG9 (YHR190W); evidence: experimental, PMID 3805037, 8239656
- a protein that ends with a CaaX sequence + (2E,6E)-farnesyl diphosphate => a farnesylated protein that ends with a CaaX sequence + diphosphate (EC 2.5.1.58; RXN-17573)
   enzyme: protein farnesyltransferase, gene not recorded (protein CPX-1634)
